Reaction: 1,2-Diacyl-sn-glycerol(14:0/16:1(9Z)) (MNXM1091499) + ATP (MNXM3) = 1-tetradecanoyl-2-9-hexadecenoyl-sn-glycerol-3-phosphate (MNXM1093515) + ADP (MNXM40333)
Not balanced or not checked.
Compounds:
- 1,2-Diacyl-sn-glycerol(14:0/16:1(9Z)) (MNXM1091499; biggM:12dgr1401619Z)
- ATP (MNXM3; chebi:30616), C10H12N5O13P3, charge -4, SMILES NC1=NC=NC2=C1N=CN2[C@@H]1O[C@H](COP(=O)([O-])OP(=O)([O-])OP(=O)([O-])[O-])[C@@H](O)[C@H]1O
- 1-tetradecanoyl-2-9-hexadecenoyl-sn-glycerol-3-phosphate (MNXM1093515; biggM:pa1401619Z)
- ADP (MNXM40333; chebi:456216), C10H12N5O10P2, charge -3, SMILES NC1=NC=NC2=C1N=CN2[C@@H]1O[C@H](COP(=O)([O-])OP(=O)([O-])[O-])[C@@H](O)[C@H]1O

The same reaction in each source database:
- BiGG: ADP C10H12N5O10P2 + H+ + 1-tetradecanoyl-2-9-hexadecenoyl-sn-glycerol-3-phosphate = ATP C10H12N5O13P3 + 1,2-Diacyl-sn-glycerol(14:0/16:1(9Z))

Names: Diacylglycerol kinase(14:0/16:1(9Z))

Source identifiers: BiGG DAGK_MYRS_HDE_c
MetaNetX MNXR155628
